1-tetracosanoylglycerol + H2O = tetracosanoate + glycerol + H(+)
Rhea reaction RHEA:58096

Left side:
- 1-tetracosanoylglycerol: CHEBI:142505; formula C27H54O4, charge 0; SMILES CCCCCCCCCCCCCCCCCCCCCCCC(=O)OCC(O)CO
- H2O [water]: CHEBI:15377; formula H2O, charge 0; SMILES O
Right side:
- tetracosanoate: CHEBI:31014; formula C24H47O2, charge -1; SMILES CCCCCCCCCCCCCCCCCCCCCCCC(=O)[O-]
- glycerol: CHEBI:17754; formula C3H8O3, charge 0; SMILES OCC(O)CO
- H(+) [hydron]: CHEBI:15378; formula H, charge 1; SMILES [H+]
Reaction SMILES (left to right): CCCCCCCCCCCCCCCCCCCCCCCC(=O)OCC(O)CO.[H]O[H]>>CCCCCCCCCCCCCCCCCCCCCCCC(=O)[O-].OCC(O)CO.[H+]
Status: approved, chemically balanced.
Gene Ontology function: GO:0047372 monoacylglycerol lipase activity
Specific form of: a 1-acylglycerol + H2O = glycerol + a fatty acid + H(+) (RHEA:34019)

Literature: PMID:30237167
